Pathway: LPS lipid A biosynthesis
Organism: Mycobacterium bovis (strain BCG / Tokyo 172 / ATCC 35737 / TMC 1019)

Class: Bacterial outer membrane biogenesis

Member: Bifunctional protein GlmU, gene glmU (JTY_1047), UniProt C1AM09, EC 2.7.7.23, 2.3.1.157
  alpha-D-glucosamine 1-phosphate + acetyl-CoA = N-acetyl-alpha-D-glucosamine 1-phosphate + CoA + H(+) [RHEA:13725]
  N-acetyl-alpha-D-glucosamine 1-phosphate + UTP + H(+) = UDP-N-acetyl-alpha-D-glucosamine + diphosphate [RHEA:13509]
  Cofactors: Mg(2+)
  Location: Cytoplasm
  Evidence for the pathway: by sequence model
